Kinetic measurements of one enzymatic reaction
Aeropyrum pernix: 6-phosphofructokinase (EC 2.7.1.11), APE_0012 (Q9YG89). Source: Sequence, expression, and characterization of the first archaeal ATP-dependent 6-phosphofructokinase, a non-allosteric enzyme related to the phosphofructokinase-B sugar kinase family, from the hyperthermophilic crenarchaeote Aeropyrum pernix (PMID 11797046).
  - forward direction; rate law Michaelis-Menten; recombinant; pH 6.7, 85 °C; Vmax 1.667e-05 katal g^-1, concentration(Glucose 6-phosphate) 0.0002 to 0.005 M, Km(Glucose 6-phosphate) 0.0006 M, concentration(ATP) 0.002 M

Reaction: ATP + Glucose 6-phosphate <-> ADP + Glucose 1,6-bisphosphate (SABIO-RK)
MetaNetX Reaction: MNXR130954